Ferrel2011 - Cdk1 and APC regulation in cell cycle in Xenopus laevis (BioModels BIOMD0000000935)

Organism: Xenopus laevis
Publication: PMID 21414480
Annotated as: GO:0051726

Compartments: nuclear (size 1) NCIT:C13361

Species
- CDK1_active: initial 0; UniProt P35567 cdk1-a
- APC_active: initial 0; UniProt P70039 apc

Reactions
1. R1 Cdk1 activation by cyclin synthesis: (nothing) => CDK1_active
   rate = nuclear * Constant_flux__irreversible(a1)
   NCIT:C64382
2. R2 Cdk1 inactivation by APC_active: CDK1_active => (nothing)
   modifier: APC_active (raises the rate)
   rate = nuclear * function_for_cdk1_inactivation_1(APC_active, CDK1_active, b1, k1, n1)
3. R3 APC activation by Cdk1_active: (nothing) => APC_active
   modifier: CDK1_active
   rate = nuclear * function_for_APC_activation_1(APC_active, CDK1_active, a2, k2, n2)
   NCIT:C64382
4. R4 APC Inactivation: APC_active => (nothing)
   rate = nuclear * b2 * APC_active

Functions
- Constant_flux__irreversible(v) = v
- function_for_APC_activation_1(APC_active, CDK1_active, a2, k2, n2) = a2 * (1 - APC_active) * CDK1_active^n2 / (k2^n2 + CDK1_active^n2)
- function_for_cdk1_inactivation_1(APC_active, CDK1_active, b1, k1, n1) = b1 * CDK1_active * APC_active^n1 / (k1^n1 + APC_active^n1)

Parameters
a1 = 0.1; b1 = 3; k1 = 0.5; n1 = 8; a2 = 3; b2 = 1; k2 = 0.5; n2 = 8